Pathway figure: Microbial-derived metabolites as a risk factor of age-related cognitive decline and dementia
Paper: Microbial-derived metabolites as a risk factor of age-related cognitive decline and dementia. Emily Connell, et al. Mol Neurodegener. 2022;17:43. PMC9204954, F2
Text mining of the figure suggests these Homo sapiens genes: ASMT, AANAT, TPH1, FMO3, FMO1, KYNU, KMO, GCA

Caption: Bile acids, TMAO and tryptophan metabolic pathways and their links to the brain. Primary bile acids are produced from cholesterol breakdown in the liver. They can be conjugated with taurine or glycine residues before travelling to the gut, where they are deconjugated and converted to secondary bile acids via microbial action. Bile acids have been found in the brain of humans and rodents suggesting they can cross the blood–brain barrier via either diffusion (unconjugated) or active transport (conjugated) and influence the central nervous system. TMAO is produced via a two-stage process. TMA is first formed from the microbial conversion of choline in the gut. TMA then travels to the liver, where the FMO1/3 enzyme converts it to TMAO. Recent evidence found TMAO in human brains, indicating it can cross the blood–brain barrier. Tryptophan can be metabolised via three key pathways. Firstly, via gut microbial action, tryptophan can be converted via the indole pathway into numerous indole derivatives, or into the amino acid, tryptamine. Indoles and tryptamine are known to cross the BBB. Secondly, around 3% of dietary tryptophan is metabolised into serotonin and melatonin via numerous enzymes in the serotonin pathway. Notably, serotonin produced in the gut cannot cross the blood–brain barrier. However, the serotonin precursor, 5-hydroxytryptophan, and serotonin derivatives, N-acetylserotonin and melatonin, can cross the blood–brain barrier and influence the central nervous system. Finally, the majority of tryptophan (~ 90–95%) is metabolised via the kynurenine pathway, of which 90% occurs in the liver. This pathway is initiated by the TDO enzyme in the liver and the IDO enzyme in the brain. Only kynurenine, 3-hydroxykynurenine and tryptophan itself can cross the blood–brain barrier. However, once in the brain, tryptophan can be metabolised via both the kynurenine and serotonin pathways to form the pathway’s intermediates
